Relations of Homo sapiens MAGEB6 in Comparative Toxicogenomics Database, through Pathway Commons
Pathway Commons computed the links between genes from records about chemicals. Many just mean that two genes share a chemical or a treatment in the cited papers.

MAGEB6 is affected by CGP 52608 [PMID 28238834]; aflatoxin B1 [PMID 27153756]; benzo[a]pyrene [PMID 27901495]; cisplatin [PMID 27392435]; coumarin [PMID 35688186]; folic acid [PMID 21867686].
MAGEB6 is in a complex with RORA.